References for The Organoplatinum Compound (Anion-Tuneable Uphill Hydroxide Transporter) (OPC-T) Family (TC 2.B.68)

Chen, L.J., X. Wu, A.M. Gilchrist, and P.A. Gale. (2022). Organoplatinum Compounds as Anion-Tuneable Uphill Hydroxide Transporters. Angew Chem Int Ed Engl 61: e202116355.